A lipid-related gene of Homo sapiens (LIPID MAPS Proteome Database).

EC Number: 3.1.3.-
Biophysicochemical Properties: pH dependence: Optimum pH is 7-8. ;
Function: Phosphatase that dephosphorylates presqualene diphosphate (PSDP) into presqualene monophosphate (PSMP), suggesting that it may be indirectly involved in innate immunity. PSDP is a bioactive lipid that rapidly remodels to presqualene monophosphate PSMP upon cell activation. Displays diphosphate phosphatase activity with a substrate preference for PSDP > FDP > phosphatidic acid.
Similarity: Belongs to the PA-phosphatase related phosphoesterase family.
Subcellular Location: Membrane ; Multi-pass membrane protein .
Tissue Specificity: Widely expressed. Expressed in most organs, in particular gastrointestinal organs, spleen, placenta, kidney, thymus and brain.
GO function: hydrolase activity (IEA)
GO component: integral component of membrane (IEA)
Domains: Phosphatidic acid phosphatase type 2/haloperoxidase

This is PPAPDC2, phosphatidic acid phosphatase type 2 domain containing 2 (Homo sapiens).